Enzyme: pentalenene oxygenase
EC 1.14.15.32
Class: Oxidoreductases > Acting on paired donors, with incorporation or reduction of molecular oxygen > With reduced iron-sulfur protein as one donor, and incorporation of one atom of oxygen into the other donor
Systematic name: pentalenene,reduced ferredoxin:oxygen 13-oxidoreductase
Also called: PtlI

[Reaction]
  pentalenene + 4 reduced ferredoxin [iron-sulfur] cluster + 4 H+ + 2 O2 = pentalen-13-al + 4 oxidized ferredoxin [iron-sulfur] cluster + 3 H2O (overall reaction)
  (1a) pentalenene + 2 reduced ferredoxin [iron-sulfur] cluster + 2 H+ + O2 = pentalen-13-ol + 2 oxidized ferredoxin [iron-sulfur] cluster + H2O
  (1b) pentalen-13-ol + 2 reduced ferredoxin [iron-sulfur] cluster + 2 H+ + O2 = pentalen-13-al + 2 oxidized ferredoxin [iron-sulfur] cluster + 2 H2O

[Reactions in KEGG]
  Pentalenene + 4 Reduced ferredoxin + 4 H+ + 2 Oxygen <=> Pentalen-13-al + 4 Oxidized ferredoxin + 3 H2O (R09814)
  Pentalenene + 2 Reduced ferredoxin + 2 H+ + Oxygen <=> Pentalen-13-ol + 2 Oxidized ferredoxin + H2O (R09812)
  Pentalen-13-ol + 2 Reduced ferredoxin + 2 H+ + Oxygen <=> Pentalen-13-al + 2 Oxidized ferredoxin + 2 H2O (R09813)

[Substrates]
  pentalenene; reduced ferredoxin [iron-sulfur] cluster; H+; O2; pentalen-13-ol

[Products]
  pentalen-13-al; oxidized ferredoxin [iron-sulfur] cluster; H2O; pentalen-13-ol

[Pathways]
  Sesquiterpenoid and triterpenoid biosynthesis (map00909)
  Biosynthesis of various antibiotics (map00998)
  Metabolic pathways (map01100)
  Biosynthesis of secondary metabolites (map01110)

[Comment]
  A cytochrome P-450 (heme-thiolate) protein found in the bacterium Streptomyces avermitilis. The enzyme is involved in the biosynthesis of pentalenolactone and related antibiotics.

[Orthologs]
  pentalenene oxygenase (ptlI, CYP183A, K15907)

[History]
  EC 1.14.15.32 created 2011 as EC 1.14.13.133, transferred 2018 to EC 1.14.15.32

[References]
  Quaderer R et al. Pentalenolactone biosynthesis. Molecular cloning and assignment of biochemical function to PtlI, a cytochrome P450 of Streptomyces avermitilis. J Am Chem Soc 128:13036-7 (2006) PMID:17017767
